MNXR120655: reaction in the MetaNetX namespace

Reaction: 2-chloro-2-(2,4-dichloro-5-oxofuran-2-yl)acetate (MNXM164118) = chloride (MNXM735978) + 2,5-Dichloro-carboxymethylenebut-2-en-4-olide (MNXM738002)
Mass and charge balanced.
Compounds:
- 2-chloro-2-(2,4-dichloro-5-oxofuran-2-yl)acetate (MNXM164118; metacycM:CPD-18478), C6H2Cl3O4, charge -1, SMILES O=C1OC(Cl)(C(Cl)C(=O)[O-])C=C1Cl
- chloride (MNXM735978; chebi:17996), Cl, charge -1, SMILES [Cl-]
- 2,5-Dichloro-carboxymethylenebut-2-en-4-olide (MNXM738002; chebi:31075), C6H2Cl2O4, charge 0, SMILES O=C1O/C(=C(/Cl)C(=O)O)C=C1Cl

The same reaction in each source database:
- MetaCyc RXN-17093: 2-chloro-2-(2,4-dichloro-5-oxofuran-2-yl)acetate => 2,5-dichloro-trans-dienelactone + chloride + H+
- ModelSEED rxn46372: 2-chloro-2-(2,4-dichloro-5-oxofuran-2-yl)acetate = H+ + Cl- + 2,5-Dichloro-carboxymethylenebut-2-en-4-olide
